Organism: Homo sapiens
Type: transporter
Location: Membrane; Multi-pass membrane protein
General function: Involved in nucleoside transmembrane transporter activity
Specific function: Mediates both influx and efflux of nucleosides across the membrane (equilibrative transporter). It is sensitive (ES) to low concentrations of the inhibitor nitrobenzylmercaptopurine riboside (NBMPR) and is sodium-independent. It has a higher affinity for adenosine. Inhibited by dipyridamole and dilazep (anticancer chemotherapeutics drugs)
Domains: Nucleoside_tran (PF01733)

## Associated metabolites
Sodium; Gemcitabine (PMID 20082300); Pemetrexed (PMID 21336182); Ribavirin (PMID 20096989, 20185188); Cytarabine (PMID 20082300); Fludarabine (PMID 20082300); Ethanol (PMID 19298329); Dilazep; Nitrobenzylmercaptopurine

## Pathways
Azathioprine Action Pathway (SMP00427); Gemcitabine Action Pathway (SMP00446); Gemcitabine Metabolism Pathway (SMP00603); Mercaptopurine Action Pathway (SMP00428); Mercaptopurine Metabolism Pathway (SMP00609); Thioguanine Action Pathway (SMP00430)

## Gene Ontology
Component: membrane; cell part
Function: nucleoside transmembrane transporter activity; nucleobase, nucleoside, nucleotide and nucleic acid transmembrane transporter activity; substrate-specific transmembrane transporter activity; transmembrane transporter activity; transporter activity
Process: transport; establishment of localization

## References
PMID 14574404, PMID 19349973, PMID 14702039, PMID 15489334, PMID 18669648, PMID 16959974, PMID 8986748, PMID 10755314, PMID 12384580

Protein: Equilibrative nucleoside transporter 1 (gene SLC29A1, UniProt Q99808, HMDBP02365, locus 6p21.1); also called Equilibrative NBMPR-sensitive nucleoside transporter, Equilibrative nitrobenzylmercaptopurine riboside-sensitive nucleoside transporter, Nucleoside transporter, es-type, Solute carrier family 29 member 1